Mir669c (MGI:MGI:3629619)
Organism: Mus musculus
Type: Gene Ontology causal activity model

Annotated activities:
- Mir669c acts causally upstream of or within cellular response to amino acid stimulus (occurs in liver) [PMID 20548288]
Other statements:
- Mir669c (part of RISC complex) [PMID 23185045]